MNXR196580: serine-type D-Ala-D-Ala carboxypeptidase

Reaction: D-alanine + a peptidoglycan with D,D cross-link (S. aureus) = a nascent peptidoglycan (S. aureus) + a peptidoglycan internal segment (S. aureus)
Not balanced or not checked.
Compounds:
- D-alanine (MNXM1105731; chebi:57416), C3H7NO2, charge 0, SMILES C[C@@H]([NH3+])C(=O)[O-]
- a peptidoglycan with D,D cross-link (S. aureus) (MNXM15409; metacycM:CPD-12230), C248H402N55O98P2*3, charge -2, SMILES [*]O[C@@H]1O[C@H](CO)[C@@H](O[C@@H]2O[C@H](CO)[C@@H](O[C@@H]3O[C@H](CO)[C@@H](O[C@@H]4O[C@H](CO)[C@@H](O[*])[C@H](O)[C@H]4NC(C)=O)[C@H](O[C@H](C)C(=O)N[C@@H](C)C(=O)N[C@H](CCC(=O)N[C@@H](CCCCNC(=O)CNC(=O)CNC(=O)CNC(=O)CNC(=O)CNC(=O)[C@@H](C)NC(=O)[C@H](CCCCNC(=O)CNC(=O)CNC(=O)CNC(=O)CNC(=O)C[NH3+])NC(=O)CC[C@@H](NC(=O)[C@H](C)NC(=O)[C@@H](C)O[C@@H]4[C@@H](NC(C)=O)[C@H](O[C@H]5[C@H](O)[C@@H](NC(C)=O)[C@H](O[C@H]6[C@H](O[C@H](C)C(=O)N[C@@H](C)C(=O)N[C@H](CCC(=O)N[C@@H](CCCCNC(=O)CNC(=O)CNC(=O)CNC(=O)CNC(=O)C[NH3+])C(=O)N[C@H](C)C(=O)N[C@H](C)C(=O)[O-])C(N)=O)[C@@H](NC(C)=O)[C@@H](OP(=O)([O-])OP(=O)([O-])OC/C=C(/C)CC/C=C(/C)CC/C=C(/C)CC/C=C(/C)CC/C=C(/C)CC/C=C(/C)CC/C=C(/C)CC/C=C(/C)CC/C=C(\C)CC/C=C(\C)CCC=C(C)C)O[C@@H]6CO)O[C@@H]5CO)O[C@H](CO)[C@H]4O[C@@H]4O[C@H](CO)[C@@H](O[*])[C@H](O)[C@H]4NC(C)=O)C(N)=O)C(=O)N[C@H](C)C(=O)N[C@H](C)C(=O)[O-])C(N)=O)[C@H]3NC(C)=O)[C@H](O)[C@H]2NC(C)=O)[C@H](O[C@H](C)C(=O)N[C@@H](C)C(=O)N[C@H](CCC(=O)N[C@@H](CCCCNC(=O)CNC(=O)CNC(=O)CNC(=O)CNC(=O)C[NH3+])C(=O)N[C@H](C)C(=O)N[C@H](C)C(=O)[O-])C(N)=O)[C@H]1NC(C)=O
- a nascent peptidoglycan (S. aureus) (MNXM1562748; metacycM:CPD-24790), C153H249N28O53P2*, charge -2, SMILES [*]O[C@H]1[C@H](O)[C@@H](NC(C)=O)[C@H](O[C@H]2[C@H](O[C@H](C)C(=O)N[C@@H](C)C(=O)N[C@H](CCC(=O)N[C@@H](CCCCNC(=O)CNC(=O)CNC(=O)CNC(=O)CNC(=O)C[NH3+])C(=O)N[C@H](C)C(=O)N[C@H](C)C(=O)[O-])C(N)=O)[C@@H](NC(C)=O)[C@H](O[C@H]3[C@H](O)[C@@H](NC(C)=O)[C@H](O[C@H]4[C@H](O[C@H](C)C(=O)N[C@@H](C)C(=O)N[C@H](CCC(=O)N[C@@H](CCCCNC(=O)CNC(=O)CNC(=O)CNC(=O)CNC(=O)C[NH3+])C(=O)N[C@H](C)C(=O)N[C@H](C)C(=O)[O-])C(N)=O)[C@@H](NC(C)=O)[C@@H](OP(=O)([O-])OP(=O)([O-])OC/C=C(/C)CC/C=C(/C)CC/C=C(/C)CC/C=C(/C)CC/C=C(/C)CC/C=C(/C)CC/C=C(/C)CC/C=C(/C)CC/C=C(\C)CC/C=C(\C)CCC=C(C)C)O[C@@H]4CO)O[C@@H]3CO)O[C@@H]2CO)O[C@@H]1CO
- a peptidoglycan internal segment (S. aureus) (MNXM1562749; metacycM:CPD-24791), C98H160N28O47*2, charge 0, SMILES [*]O[C@@H]1O[C@H](CO)[C@@H](O[C@@H]2O[C@H](CO)[C@@H](O[C@@H]3O[C@H](CO)[C@@H](O[C@@H]4O[C@H](CO)[C@@H](O[*])[C@H](O)[C@H]4NC(C)=O)[C@H](O[C@H](C)C(=O)N[C@@H](C)C(=O)N[C@H](CCC(=O)N[C@@H](CCCCNC(=O)CNC(=O)CNC(=O)CNC(=O)CNC(=O)C[NH3+])C(=O)N[C@H](C)C(=O)N[C@H](C)C(=O)[O-])C(N)=O)[C@H]3NC(C)=O)[C@H](O)[C@H]2NC(C)=O)[C@H](O[C@H](C)C(=O)N[C@@H](C)C(=O)N[C@H](CCC(=O)N[C@@H](CCCCNC(=O)CNC(=O)CNC(=O)CNC(=O)CNC(=O)C[NH3+])C(=O)N[C@H](C)C(=O)N[C@H](C)C(=O)[O-])C(N)=O)[C@H]1NC(C)=O
EC numbers: 3.4.16.4 (serine-type D-Ala-D-Ala carboxypeptidase)

The same reaction in each source database:
- MetaCyc RXN-11065: a nascent peptidoglycan (S. aureus) + a peptidoglycan internal segment (S. aureus) => a peptidoglycan with D,D cross-link (S. aureus) + D-alanine
